# Caffeate <=> 3,4-Dihydroxystyrene + CO2
KEGG reaction R03367

Equation:
Caffeate <=> 3,4-Dihydroxystyrene + CO2

Compounds:
* CO2 (C00011, CO2)
* Caffeate (C01197, C9H8O4)
* 4-Vinylcatechol (C06224, C8H8O2)

Substrate-product pairs:
* Caffeate / 4-Vinylcatechol (RC00814)

Pathways:
* Phenylpropanoid biosynthesis (map00940)

Enzymes:
* phenacrylate decarboxylase (EC 4.1.1.102)

Orthologs:
* flavin prenyltransferase (ubiX, bsdB, K03186): budding yeast PAD1; E. coli ubiX
* phenacrylate decarboxylase (pad, pdc, K13727)
* phenacrylate decarboxylase (FDC1, K20039): budding yeast FDC1
